L-lysine biosynthesis via DAP pathway in Parabacteroides distasonis (strain ATCC 8503 / DSM 20701 / CIP 104284 / JCM 5825 / NCTC 11152)

Class: Amino-acid biosynthesis

Sub-pathway: (S)-tetrahydrodipicolinate from L-aspartate
Step 3 of 4: 4-hydroxy-tetrahydrodipicolinate synthase, gene dapA (BDI_0801), UniProt A6LA57, EC 4.3.3.7
  L-aspartate 4-semialdehyde + pyruvate = (2S,4S)-4-hydroxy-2,3,4,5-tetrahydrodipicolinate + H2O + H(+) [RHEA:34171]
  Location: Cytoplasm
  Function: Catalyzes the condensation of (S)-aspartate-beta-semialdehyde [(S)-ASA] and pyruvate to 4-hydroxy-tetrahydrodipicolinate (HTPA).
  Evidence for the pathway: by sequence model

Sub-pathway: LL-2,6-diaminopimelate from (S)-tetrahydrodipicolinate (aminotransferase route)
Step 1 of 1: LL-diaminopimelate aminotransferase, gene dapL (BDI_0321), UniProt A6L8U2, EC 2.6.1.83
  (2S,6S)-2,6-diaminopimelate + 2-oxoglutarate = (S)-2,3,4,5-tetrahydrodipicolinate + L-glutamate + H2O + H(+) [RHEA:23988]
  Cofactors: pyridoxal 5'-phosphate
  Function: Involved in the synthesis of meso-diaminopimelate (m-DAP or DL-DAP), required for both lysine and peptidoglycan biosynthesis. Catalyzes the direct conversion of tetrahydrodipicolinate to LL-diaminopimelate.
  Evidence for the pathway: by sequence model

Sub-pathway: DL-2,6-diaminopimelate from LL-2,6-diaminopimelate
Step 1 of 1: Diaminopimelate epimerase, gene dapF (BDI_0322), UniProt A6L8U3, EC 5.1.1.7
  (2S,6S)-2,6-diaminopimelate = meso-2,6-diaminopimelate [RHEA:15393]
  Location: Cytoplasm
  Function: Catalyzes the stereoinversion of LL-2,6-diaminopimelate (L,L-DAP) to meso-diaminopimelate (meso-DAP), a precursor of L-lysine and an essential component of the bacterial peptidoglycan.
  Evidence for the pathway: by sequence model
